Organism: Endomicrobium trichonymphae

Member: Phospho-N-acetylmuramoyl-pentapeptide-transferase, gene mraY (TGRD_181), UniProt B1GZI2, EC 2.7.8.13
  UDP-N-acetyl-alpha-D-muramoyl-L-alanyl-gamma-D-glutamyl-meso-2,6-diaminopimeloyl-D-alanyl-D-alanine + di-trans,octa-cis-undecaprenyl phosphate = di-trans,octa-cis-undecaprenyl diphospho-N-acetyl-alpha-D-muramoyl-L-alanyl-D-glutamyl-meso-2,6-diaminopimeloyl-D-alanyl-D-alanine + UMP [RHEA:28386]
  Cofactors: Mg(2+)
  Location: Cell membrane; Multi-pass membrane protein
  Function: Catalyzes the initial step of the lipid cycle reactions in the biosynthesis of the cell wall peptidoglycan: transfers peptidoglycan precursor phospho-MurNAc-pentapeptide from UDP-MurNAc-pentapeptide onto the lipid carrier undecaprenyl phosphate, yielding undecaprenyl-pyrophosphoryl-MurNAc-pentapeptide, known as lipid I.
  Evidence for the pathway: by sequence model
Member: UDP-N-acetylglucosamine 1-carboxyvinyltransferase, gene murA (TGRD_401), UniProt B1H052, EC 2.5.1.7
  phosphoenolpyruvate + UDP-N-acetyl-alpha-D-glucosamine = UDP-N-acetyl-3-O-(1-carboxyvinyl)-alpha-D-glucosamine + phosphate [RHEA:18681]
  Location: Cytoplasm
  Function: Cell wall formation. Adds enolpyruvyl to UDP-N-acetylglucosamine.
  Evidence for the pathway: by sequence model
Member: UDP-N-acetylmuramate--L-alanine ligase, gene murC (TGRD_638), UniProt B1GYM8, EC 6.3.2.8
  UDP-N-acetyl-alpha-D-muramate + L-alanine + ATP = UDP-N-acetyl-alpha-D-muramoyl-L-alanine + ADP + phosphate + H(+) [RHEA:23372]
  Location: Cytoplasm
  Evidence for the pathway: by sequence model

Pathway: peptidoglycan biosynthesis (cell wall biogenesis) in Endomicrobium trichonymphae.
